di-methyl behenic acid (cpd15950) in ModelSEED biochemistry

formula C24H47O2, charge -1, mass 367.0

BiGG dmbhn

Formed in:
- 2 NADPH + 3 H+ + D-methylmalonyl-CoA + methyl arachidic acid <=> H2O + 2 NADP + CoA + CO2 + di-methyl behenic acid (rxn10722)
Consumed in:
- 2 NADPH + 3 H+ + D-methylmalonyl-CoA + di-methyl behenic acid <=> H2O + 2 NADP + CoA + CO2 + tri-methyl lignoceric acid (rxn10712)
- 2 NADPH + 3 H+ + D-methylmalonyl-CoA + di-methyl behenic acid <=> H2O + 2 NADP + CoA + CO2 + tri-methyl-lignoceric-acid-TB (rxn13475)